Relations of Homo sapiens KRT42P in Comparative Toxicogenomics Database, through Pathway Commons

KRT42P is affected by ethylparaben [PMID 37690743]; triclosan [PMID 30510588].